EC 1.5.98.1: methylenetetrahydromethanopterin dehydrogenase (BRENDA) (part 1 of 2)
Synonyms: CBH37899, Coenzyme F420 dependent N5,N10-methylenetetrahydromethanopterin dehydrogenase, coenzyme F420-dependent methylenetetrahydromethanopterin dehydrogenase, coenzyme-F420-dependent N5,N10-methylenetetrahydromethanopterin dehydrogenase, Dehydrogenase, methylenetetrahydromethanopterin, F420-dependent methylenetetrahydromethanopterin dehydrogenase, F420H2-dependent methylenetetrahydromethanopterin dehydrogenase, Methylene tetrahydromethanopterin:coenzyme F420 oxidoreductase, Methylene-H4MPT:coenzyme F420 oxidoreductase, MTD, N5,N10-Methylenetetrahydromethanopterin dehydrogenase
BRENDA pathways: methanogenesis from CO2
KEGG pathways: Methane metabolism; Microbial metabolism in diverse environments
MetaCyc pathways: 3PG-factor 420 biosynthesis; factor 420 biosynthesis I (archaea); factor 420 biosynthesis II (mycobacteria); methoxylated aromatic compound degradation II; methyl-coenzyme M oxidation to CO2

Jablonski, P.E.; DiMarco, A.A.; Bobik, T.A.; Cabell, M.C.; Ferry, J.G. Protein content and enzyme activities in methanol- and acetate-grown Methanosarcina thermophila (1990), J. Bacteriol., 172, 1271-1275.
Organisms: Methanosarcina thermophila, Methanosarcina thermophila TM-1
Substrates and products: 5,10-methylenetetrahydromethanopterin + oxidized coenzyme F420 -> 5,10-methenyltetrahydromethanopterin + reduced coenzyme F420 [Methanosarcina thermophila, Methanosarcina thermophila TM-1]
Cofactors: coenzyme F420 (required) [Methanosarcina thermophila]
Source tissue: culture condition:methanol-grown cell (low activity) [Methanosarcina thermophila]

Moeller-Zinkhan, D.; Boerner, G.; Thauer, R.K. Function of methanofuran, tetramethanopterin, and coenzyme F420 in Archaeoglobus fulgidus (1989), Arch. Microbiol., 152, 362-368.
Organisms: Archaeoglobus fulgidus
Substrates and products: 5,10-methylenetetrahydromethanopterin + oxidized coenzyme F420 -> 5,10-methenyltetrahydromethanopterin + reduced coenzyme F420
Cofactors: coenzyme F420 (required)
KM: 0.004 mM for coenzyme F420; 0.05 mM for 5,10-methylenetetrahydromethanopterin
Localisation: membrane (8% of the activity); soluble (85% of the activity)
pH optimum: 6.5
Temperature optimum: 90 °C

Mukhopadhyay, B.; Daniels, L. Aerobic purification of N5,N10-methylenetetrahydromethanopterin dehydrogenase, separated from N5,N10-methenyltetrahydromethanopterin cyclohydrolase, from Methanobacterium thermoautotrophicum strain Marburg (1989), Can. J. Microbiol., 35, 499-507.
Organisms: Methanothermobacter thermautotrophicus, Methanothermobacter thermautotrophicus Marburg / DSM 2133
Substrates and products: 5,10-methylenetetrahydromethanopterin + oxidized coenzyme F420 -> 5,10-methenyltetrahydromethanopterin + reduced coenzyme F420 (absolutely dependent on coenzyme F420) [Methanothermobacter thermautotrophicus, Methanothermobacter thermautotrophicus Marburg / DSM 2133]
Cofactors: coenzyme F420 (required) [Methanothermobacter thermautotrophicus]
Specific activity: 197 µmol/min/mg [Methanothermobacter thermautotrophicus]
Subunits: x * 32000, SDS-PAGE [Methanothermobacter thermautotrophicus]
Molecular weight: 32000 Da (x * 32000, SDS-PAGE) [Methanothermobacter thermautotrophicus]
Stability: stable in phosphate buffer with or without glycerol or ammonium sulfate under both aerobic and anaerobic conditions [Methanothermobacter thermautotrophicus]
Oxidation stability: stable under air [Methanothermobacter thermautotrophicus]

Hartzell, P.L.; Zvilius, G.; Escalante-Semerena, J.C.; Donnelly, M.I. Coenzyme dependence of the methylenetetrahydromethanopterin dehydrogenase of Methanobacterium thermoautotrophicum (1985), Biochem. Biophys. Res. Commun., 133, 884-890.
Organisms: Methanothermobacter thermautotrophicus, Methanothermobacter thermautotrophicus DELTAH
Substrates and products: 5,10-methylenetetrahydromethanopterin + oxidized coenzyme F420 -> 5,10-methenyltetrahydromethanopterin + reduced coenzyme F420 (r) [Methanothermobacter thermautotrophicus, Methanothermobacter thermautotrophicus DELTAH]; 5,10-methylenetetrahydromethanopterin + oxidized coenzyme F420 -> 5,10-methenyltetrahydromethanopterin + reduced coenzyme F420 (equilibrium favors oxidation of methylenetetrahydromethanopterin) [Methanothermobacter thermautotrophicus, Methanothermobacter thermautotrophicus DELTAH]; 5,10-methylenetetrahydromethanopterin + oxidized coenzyme F420 -> 5,10-methenyltetrahydromethanopterin + reduced coenzyme F420 (absolutely dependent on coenzyme F420) [Methanothermobacter thermautotrophicus, Methanothermobacter thermautotrophicus DELTAH]
Cofactors: coenzyme F420 (required) [Methanothermobacter thermautotrophicus]
Specific activity: 0.111 µmol/min/mg [Methanothermobacter thermautotrophicus]

te Broemmelstroet, B.W.; Hensgens, C.M.H.; Keltjens, J.T.; van der Drift, C.; Vogels, G.D. Purification and characterization of coenzyme F420-dependent 5,10-methylenetetrahydromethanopterin dehydrogenase from Methanobacterium thermoautothrophicum strain DELTAH (1991), Biochim. Biophys. Acta, 1073, 77-84.
Organisms: Methanothermobacter thermautotrophicus, Methanothermobacter thermautotrophicus DELTAH
Reaction and mechanism: 5,10-methylenetetrahydromethanopterin + oxidized coenzyme F420 + H+ = 5,10-methenyltetrahydromethanopterin + reduced coenzyme F420 (ternary complex mechanism) [Methanothermobacter thermautotrophicus]
Substrates and products: 5,10-methylenetetrahydromethanopterin + oxidized coenzyme F420 -> 5,10-methenyltetrahydromethanopterin + reduced coenzyme F420 (r) [Methanothermobacter thermautotrophicus, Methanothermobacter thermautotrophicus DELTAH]; 5,10-methylenetetrahydromethanopterin + oxidized coenzyme F420 -> 5,10-methenyltetrahydromethanopterin + reduced coenzyme F420 (absolutely dependent on coenzyme F420) [Methanothermobacter thermautotrophicus, Methanothermobacter thermautotrophicus DELTAH]
Cofactors: coenzyme F420 (required) [Methanothermobacter thermautotrophicus]
Metals and ions: Cs+ (monovalent cations stimulate in the order K+ less than Cs+ less than Na+ less than NH4+ less than Li+) [Methanothermobacter thermautotrophicus]; K+ (monovalent cations stimulate in the order K+ less than Cs+ less than Na+ less than NH4+ less than Li+) [Methanothermobacter thermautotrophicus]; Li+ (monovalent cations stimulate in the order K+ less than Cs+ less than Na+ less than NH4+ less than Li+) [Methanothermobacter thermautotrophicus]; Na+ (monovalent cations stimulate in the order K+ less than Cs+ less than Na+ less than NH4+ less than Li+) [Methanothermobacter thermautotrophicus]; Na+ (3 M NaCl stimulates 5fold) [Methanothermobacter thermautotrophicus]; NH4+ (monovalent cations stimulate in the order K+ less than Cs+ less than Na+ less than NH4+ less than Li+) [Methanothermobacter thermautotrophicus]
KM: 0.033 mM for 5,10-methylenetetrahydromethanopterin [Methanothermobacter thermautotrophicus]; 0.065 mM for coenzyme F420 [Methanothermobacter thermautotrophicus]
Specific activity: 736 µmol/min/mg [Methanothermobacter thermautotrophicus]
Subunits: hexamer (6 * 36000, SDS-PAGE) [Methanothermobacter thermautotrophicus]
Molecular weight: 36000 Da (6 * 36000, SDS-PAGE) [Methanothermobacter thermautotrophicus]
pH optimum: 6 (oxidation of 5,10-methylenetetrahydromethanopterin) [Methanothermobacter thermautotrophicus]
Temperature optimum: 60 °C [Methanothermobacter thermautotrophicus]
Storage: 4°C, 0.5 mM 3-[(3-cholamidopropyl)dimethylammonio]1-propanesulfonate, stable for more than 6 months [Methanothermobacter thermautotrophicus]

Klein, A.R.; Thauer, R.K. Re-face specificity at C14a of methylenetetrahydromethanopterin and si-face specificity at C5 of coenzyme F420 for coenzyme F420-dependent methylenetetrahydromethanopterin dehydrogenase from methanogenic archaea (1995), Eur. J. Biochem., 227, 169-174.
Organisms: Methanopyrus kandleri, Methanothermobacter thermautotrophicus
Reaction and mechanism: 5,10-methylenetetrahydromethanopterin + oxidized coenzyme F420 + H+ = 5,10-methenyltetrahydromethanopterin + reduced coenzyme F420 (reversible stereospecific transfer of a hydride ion from the re face at C14a of N5,N10-methylenetetrahydromethanopterin to the si face at C5 of coenzyme F420) [Methanothermobacter thermautotrophicus]
Substrates and products: 5,10-methylenetetrahydromethanopterin + oxidized coenzyme F420 -> 5,10-methenyltetrahydromethanopterin + reduced coenzyme F420 (r) [Methanothermobacter thermautotrophicus, Methanopyrus kandleri]; 5,10-methylenetetrahydromethanopterin + oxidized coenzyme F420 -> 5,10-methenyltetrahydromethanopterin + reduced coenzyme F420 (reversible stereospecific transfer of a hydride ion from the re face at C14a of N5,N10-methylenetetrahydromethanopterin to the si face at C5 of coenzyme F420) [Methanothermobacter thermautotrophicus]
Cofactors: coenzyme F420 (required) [Methanothermobacter thermautotrophicus, Methanopyrus kandleri]

Klein, A.R.; Koch, J.; Stetter, K.O.; Thauer, R.K. Two N5,N10-methylenetetrahydromethanopterin dehydrogenases in the extreme thermophile Methanopyrus kandleri: characterization of the coenzyme F420-dependent enzyme (1993), Arch. Microbiol., 160, 186-192.
Organisms: Methanopyrus kandleri
Reaction and mechanism: 5,10-methylenetetrahydromethanopterin + oxidized coenzyme F420 + H+ = 5,10-methenyltetrahydromethanopterin + reduced coenzyme F420 (ternary complex mechanism)
Substrates and products: 5,10-methylenetetrahydromethanopterin + oxidized coenzyme F420 -> 5,10-methenyltetrahydromethanopterin + reduced coenzyme F420 (absolutely dependent on coenzyme F420)
Cofactors: coenzyme F420 (required)
Metals and ions: (NH4)2SO4 (very high salt concentration are required for high activity. Highest specific acitivity in presence of 2 M (NH4)2SO4. Other salts including NaH2PO4, KH2PO4 and NaCl are also effective in stimulating the enzyme activity); K+ (very high salt concentration is required for high activity. Highest specific acitivity in presence of 2 M (NH4)2SO4. Other salts including NaH2PO4, KH2PO4 and NaCl are also effective in stimulating the enzyme activity); Na+ (very high salt concentration is required for high activity. Highest specific acitivity in presence of 2 M (NH4)2SO4. Other salts including NaH2PO4, KH2PO4 and NaCl are also effective in stimulating the enzyme activity)
KM: 0.02 mM for coenzyme F420; 0.08 mM for 5,10-methylenetetrahydromethanopterin
Specific activity: 1320 µmol/min/mg
Subunits: octamer (8 * 36000, SDS-PAGE)
Molecular weight: 36000 Da (8 * 36000, SDS-PAGE); 300000 Da (gel filtration)
pH optimum: 4.5-6.5
Temperature optimum: 75 °C
Thermal stability: 90 °C (stable for 60 min in 50 mM potassium phosphate buffer, pH 6.8. Less than 50% loss of activity after 1 h in deionized water)
Storage: -20°C, anaerobically stored, 50% loss of activity after several weeks
Oxidation stability: moderately stable against inactivation by air. 50% loss of activity within 12 h at 4°C under aerobic conditions

Mukhopadhyay, B.; Purwantini, E.; Pihl, T.D.; Reeve, J.N.; Daniels, L. Cloning, sequencing, and transcriptional analysis of the coenzyme F420-dependent methylene-5,6,7,8-tetrahydromethanopterin dehydrogenase gene from Methanobacterium thermoautotrophicum strain Marburg and functional expression in Escherichia coli (1995), J. Biol. Chem., 270, 2827-2832.
Organisms: Methanothermobacter thermautotrophicus, Methanothermobacter thermautotrophicus Marburg / DSM 2133
Substrates and products: 5,10-methylenetetrahydromethanopterin + oxidized coenzyme F420 -> 5,10-methenyltetrahydromethanopterin + reduced coenzyme F420 [Methanothermobacter thermautotrophicus, Methanothermobacter thermautotrophicus Marburg / DSM 2133]
Cofactors: coenzyme F420 (required) [Methanothermobacter thermautotrophicus]
pH optimum: 4 (native enzyme) [Methanothermobacter thermautotrophicus]; 4.7 (recombinant enzyme) [Methanothermobacter thermautotrophicus]
Temperature optimum: 45-55 °C (recombinant enzyme) [Methanothermobacter thermautotrophicus]; 55-65 °C (native enzyme) [Methanothermobacter thermautotrophicus]
Thermal stability: 25 °C (stable for more than 70 h, native and recombinant enzyme) [Methanothermobacter thermautotrophicus]; 40 °C (stable for more than 70 h, native and recombinant enzyme) [Methanothermobacter thermautotrophicus]; 65 °C (45% loss of activity in 1.5 h, 93% loss of activity in 24 h, recombinant enzyme. 35% loss of activity after 2 h, 96% loss of activity after 27 h) [Methanothermobacter thermautotrophicus]
Cloning: expression in Escherichia coli [Methanothermobacter thermautotrophicus]

te Brommelstroet, B.W.; Geerts, W.J.; Keltjens, J.T.; van der Drift, C.; Vogels, G.D. Purification and properties of 5,10-methylenetetrahydromethanopterin dehydrogenase and 5,10-methylenetetrahydromethanopterin reductase, two coenzyme F420-dependent enzymes, from Methanosarcina barkeri (1991), Biochim. Biophys. Acta, 1079, 293-302.
Organisms: Methanosarcina barkeri
Reaction and mechanism: 5,10-methylenetetrahydromethanopterin + oxidized coenzyme F420 + H+ = 5,10-methenyltetrahydromethanopterin + reduced coenzyme F420 (ternary complex mechanism)
Natural substrates and products: 5,10-methylenetetrahydromethanopterin + oxidized coenzyme F420 -> 5,10-methenyltetrahydromethanopterin + reduced coenzyme F420 (the enzyme is proposed to function in methanol oxidation step to CO2)
Substrates and products: 5,10-methylenetetrahydromethanopterin + oxidized coenzyme F420 -> 5,10-methenyltetrahydromethanopterin + reduced coenzyme F420
Cofactors: coenzyme F420 (required)
KM: 0.006 mM for 5,10-methylenetetrahydromethanopterin; 0.018 mM for coenzyme F420
Specific activity: 670 µmol/min/mg
Subunits: hexamer (6 * 35000, SDS-PAGE)
Molecular weight: 35000 Da (6 * 35000, SDS-PAGE); 200000 Da (gel filtration); 216000 Da (native PAGE)
pH optimum: 6-6.7
Temperature optimum: 60-65 °C

Kunow, J.; Schwoerer, B.; Setzke, E.; Thauer, R.K. Si-face stereospecificity at C5 of coenzyme F420 for F420-dependent N5,N10-methylenetetrahydromethanopterin dehydrogenase, F420-dependent N5,N10-methylenetetrahydromethanopterin reductase and F420H2:dimethylnaphthoquinone oxidoreductase (1993), Eur. J. Biochem., 214, 641-646.
Organisms: Archaeoglobus fulgidus
Reaction and mechanism: 5,10-methylenetetrahydromethanopterin + oxidized coenzyme F420 + H+ = 5,10-methenyltetrahydromethanopterin + reduced coenzyme F420 (si face specific at C5 of F420)
Substrates and products: 5,10-methylenetetrahydromethanopterin + oxidized coenzyme F420 -> 5,10-methenyltetrahydromethanopterin + reduced coenzyme F420 (r); 5,10-methylenetetrahydromethanopterin + oxidized coenzyme F420 -> 5,10-methenyltetrahydromethanopterin + reduced coenzyme F420 (si face specific at C5 of F420)
Cofactors: coenzyme F420 (required)

Schwörer, B.; Breitung, J.; Klein, A.R.; Stetter, K.O.; Thauer, R.K. Formylmethanofuran:tetrahydromethanopterin formyltransferase and N5,N10-methylenetetrahydromethanopterin dehydrogenase from the sulfate-reducing Archaeoglobus fulgidus: similarities with the enzymes from methanogenic Archaea (1993), Arch. Microbiol., 159, 225-232.
Organisms: Archaeoglobus fulgidus, Archaeoglobus fulgidus VC-19 / DSM 4304
Substrates and products: 5,10-methylenetetrahydromethanopterin + oxidized coenzyme F420 -> 5,10-methenyltetrahydromethanopterin + reduced coenzyme F420 (r) [Archaeoglobus fulgidus, Archaeoglobus fulgidus VC-19 / DSM 4304]
Cofactors: coenzyme F420 (required) [Archaeoglobus fulgidus]
Metals and ions: (NH4)2SO4 (0.15M-0.2M (NH4)2SO4 stimulates by a factor of 1.3. Higher concentrations are inhibitory) [Archaeoglobus fulgidus]; K+ (0.15M-0.2M K2HPO4 stimulates by a factor of 1.3. Higher concentrations are inhibitory) [Archaeoglobus fulgidus]
Inhibitors (-): (NH4)2SO4 (0.15M-0.2M (NH4)2SO4 stimulates by a factor of 1.3. Higher concentrations are inhibitory) [Archaeoglobus fulgidus]; K2HPO4 (0.15M-0.2M K2HPO4 stimulates by a factor of 1.3. Higher concentrations are inhibitory) [Archaeoglobus fulgidus]
KM: 0.013 mM for coenzyme F420 [Archaeoglobus fulgidus]; 0.017 mM for 5,10-methylenetetrahydromethanopterin [Archaeoglobus fulgidus]
Specific activity: 1560 µmol/min/mg [Archaeoglobus fulgidus]
Subunits: x * 32000, SDS-PAGE [Archaeoglobus fulgidus]
Molecular weight: 32000 Da (x * 32000, SDS-PAGE) [Archaeoglobus fulgidus]; 140000 Da (gel filtration) [Archaeoglobus fulgidus]
pH optimum: 5.5 [Archaeoglobus fulgidus]
Temperature optimum: 70 °C [Archaeoglobus fulgidus]
Thermal stability: 90 °C (thermostable up to 90°C, only in the presence of salts. Complete stability in presence of 0.4-0.5 M K2HPO4) [Archaeoglobus fulgidus]
Stability: thermostable up to 90°C, only in the presence of salts. Complete stability in presence of 0.4-0.5 M K2HPO4 [Archaeoglobus fulgidus]
Storage: -20°C, stable for several weeks [Archaeoglobus fulgidus]

Shima, S.; Thauer, R.K. Tetrahydromethanopterin-specific enzymes from Methanopyrus kandleri (2001), Methods Enzymol., 331, 317-353.
Organisms: Archaeoglobus fulgidus, Methanocaldococcus jannaschii, Methanosarcina barkeri, Methanothermobacter thermautotrophicus, Methanopyrus kandleri
Protein: hyperthermophilic archeon, methanogen, gene mtd [Methanopyrus kandleri]
Natural substrates and products: enzyme is involved in CO2 reduction to CH4 [Methanosarcina barkeri, Methanothermobacter thermautotrophicus, Methanocaldococcus jannaschii, Archaeoglobus fulgidus, Methanopyrus kandleri]
Substrates and products: 5,10-methylenetetrahydromethanopterin + oxidized coenzyme F420 <=> 5,10-methenyltetrahydromethanopterin + reduced coenzyme F420 (the enzyme is Si-face stereospecific with respect to C5 of F420 and Re-face stereospecific with respect to the methylene group of methylenetetrahydromethanopterin, reaction needs to be performed under strict anaerobic conditions) [Methanosarcina barkeri, Methanothermobacter thermautotrophicus, Methanocaldococcus jannaschii, Archaeoglobus fulgidus, Methanopyrus kandleri]
Cofactors: coenzyme F420 (dependent on) [Methanosarcina barkeri, Methanothermobacter thermautotrophicus, Methanocaldococcus jannaschii, Archaeoglobus fulgidus, Methanopyrus kandleri]; enzyme contains no prosthetic group [Methanopyrus kandleri]
Activators (+): relatively high concentrations of lyotropic salt is required for activity, 200fold activation [Methanopyrus kandleri]
KM: 0.006 mM for methylenetetrahydromethanopterin [Methanosarcina barkeri]; 0.013 mM for oxidized coenzyme F420 [Archaeoglobus fulgidus]; 0.017 mM for methylenetetrahydromethanopterin [Archaeoglobus fulgidus]; 0.02 mM for oxidized coenzyme F420 (native enzyme, pH 6.0, 65°C, N2-atmosphere) [Methanopyrus kandleri]; 0.025 mM for oxidized coenzyme F420 [Methanosarcina barkeri]; 0.033 mM for methylenetetrahydromethanopterin [Methanothermobacter thermautotrophicus]; 0.065 mM for oxidized coenzyme F420 [Methanothermobacter thermautotrophicus]; 0.08 mM for methylenetetrahydromethanopterin (native enzyme, pH 6.0, 65°C, N2-atmosphere) [Methanopyrus kandleri]
Source tissue: optimal growth at 37°C [Methanosarcina barkeri]; optimal growth at 65°C [Methanothermobacter thermautotrophicus]; optimal growth at 83°C [Archaeoglobus fulgidus]; optimal growth at 85°C [Methanocaldococcus jannaschii]; optimal growth on H2 and CO2 at 98°C [Methanopyrus kandleri]
Subunits: x * 30305, sequence calculation [Methanocaldococcus jannaschii]; hexamer (6 * 36000, approximately, SDS-PAGE, 6 * 29644, sequence calculation) [Methanothermobacter thermautotrophicus]; octamer (8 * 31000, approximately, SDS-PAGE) [Methanosarcina barkeri]; octamer (8 * 36000, approximately, SDS-PAGE, 8 * 31383, sequence calculation) [Methanopyrus kandleri]; tetramer (4 * 32000, approximately, SDS-PAGE, 4 * 29644, sequence calculation) [Archaeoglobus fulgidus]
Molecular weight: 29644 Da (4 * 32000, approximately, SDS-PAGE, 4 * 29644, sequence calculation) [Archaeoglobus fulgidus]; 29644 Da (6 * 36000, approximately, SDS-PAGE, 6 * 29644, sequence calculation) [Methanothermobacter thermautotrophicus]; 30305 Da (x * 30305, sequence calculation) [Methanocaldococcus jannaschii]; 31000 Da (8 * 31000, approximately, SDS-PAGE) [Methanosarcina barkeri]; 31383 Da (8 * 36000, approximately, SDS-PAGE, 8 * 31383, sequence calculation) [Methanopyrus kandleri]; 32000 Da (4 * 32000, approximately, SDS-PAGE, 4 * 29644, sequence calculation) [Archaeoglobus fulgidus]; 36000 Da (6 * 36000, approximately, SDS-PAGE, 6 * 29644, sequence calculation) [Methanothermobacter thermautotrophicus]; 36000 Da (8 * 36000, approximately, SDS-PAGE, 8 * 31383, sequence calculation) [Methanopyrus kandleri]
pH optimum: 6 (assay at, substrate methylenetetrahydromethanopterin, forward reaction) [Methanopyrus kandleri]; 8 (assay at, substrate methenyltetrahydromethanopterin, reverse reaction) [Methanopyrus kandleri]
Temperature optimum: 60 °C [Methanothermobacter thermautotrophicus]; 60 °C (above) [Methanosarcina barkeri]; 70 °C [Archaeoglobus fulgidus]; 75 °C [Methanopyrus kandleri]
pI: 4.2 (deduced from amino acid sequence) [Methanopyrus kandleri]; 4.9 (deduced from amino acid sequnce) [Methanothermobacter thermautotrophicus, Archaeoglobus fulgidus]; 6 (deduced from amino acid sequnce) [Methanocaldococcus jannaschii]
Thermal stability: 90 °C (30 min, stable up to over 90°C) [Methanopyrus kandleri]
Storage: -20°C, purified recombinant enzyme, N2-atmosphere, stable for at least 4 weeks [Methanopyrus kandleri]
Oxidation stability: O2 causes slow inactivation [Methanopyrus kandleri]
Cloning: gene mtd, DNA and amino acid sequence determination and analysis, functional overexpression in Escherichia coli strain BL21(DE3) [Methanopyrus kandleri]
Purification: native enzyme, multistep procedure involving ammonium sulfate fractionation and several chromatographic steps, recombinant from Escherichia coli strain BL21(DE3) [Methanopyrus kandleri]
Names used: MTD [Methanosarcina barkeri, Methanothermobacter thermautotrophicus, Methanocaldococcus jannaschii, Archaeoglobus fulgidus, Methanopyrus kandleri]; N5,N10-Methylenetetrahydromethanopterin dehydrogenase [Methanosarcina barkeri, Methanothermobacter thermautotrophicus, Methanocaldococcus jannaschii, Archaeoglobus fulgidus, Methanopyrus kandleri]

Hagemeier, C.H.; Shima, S.; Warkentin, E.; Thauer, R.K.; Ermler, U. Coenzyme F420-dependent methylenetetrahydromethanopterin dehydrogenase from Methanopyrus kandleri: the selenomethionine-labelled and non-labelled enzyme crystallized in two different forms (2003), Acta Crystallogr. Sect. D, 59, 1653-1655.
Organisms: Methanopyrus kandleri
Protein: methanogenic archeon
Natural substrates and products: 5,10-methylenetetrahydromethanopterin + oxidized coenzyme F420 <=> 5,10-methenyltetrahydromethanopterin + reduced coenzyme F420 (fourth step in the CO2 reduction to methane)
Substrates and products: 5,10-methylenetetrahydromethanopterin + oxidized coenzyme F420 <=> 5,10-methenyltetrahydromethanopterin + reduced coenzyme F420 (substrate binding site structure analysis)
Cofactors: coenzyme F420 (dependent on, binding site structure); enzyme contains no prosthetic group
KM: ternary complex kinetic mechanism
Subunits: hexamer (6 * 30000-35000, homohexamer build as a trimer of dimers, each subunit has 2 domains, a larger alphabeta domain and a smaller helix bundle domain, quarternary structure from crystal strutcure analysis); structural adaption to extreme environment
Crystal structure: purified recombinant selenomethionine-labeled enzyme, hanging drop vapour diffusion method, 0.001 ml protein solution containing 12 mg/ml enzyme and 10 mM MOPS-KOH, pH 7.0, mixed with 0.001 ml reservoir solution containing 13% v/v 2-methyl-2,4-pentanediol, 0.1 M sodium phosphate, pH 8.0, and 0.2 M magnesium acetate, X-ray diffraction structure determination and analysis at 1.54 A resolution by single wavelength anomalous dispersion method, or at 2.4 A resolution by multiwavelength anomalous dispersion method
Names used: MTD

Warkentin, E.; Hagemeier, C.H.; Shima, S.; Thauer, R.K.; Ermler, U. The structure of F420-dependent methylenetetrahydromethanopterin dehydrogenase: a crystallographic 'superstructure' of the selenomethionine-labelled protein crystal structure (2005), Acta Crystallogr. Sect. D, 61, 198-202.
Organisms: Methanopyrus kandleri
Cofactors: coenzyme F420 (dependent on)
Subunits: hexamer (trimer of dimers)
Crystal structure: selenomethionine-labeled enzyme: X-ray diffraction structure determination and analysis at 1.54 A resolution, atomic displacement B factor pattern, native enzyme: X-ray diffraction structure determination and analysis at 2.0-2.4 A resolution, the native enzyme shows a crystallographic superstructure of the selenomethionine-labeled enzyme
Names used: MTD

Aufhammer, S.W.; Warkentin, E.; Ermler, U.; Hagemeier, C.H.; Thauer, R.K.; Shima, S. Crystal structure of methylenetetrahydromethanopterin reductase (Mer) in complex with coenzyme F420: Architecture of the F420/FMN binding site of enzymes within the nonprolyl cis-peptide containing bacterial luciferase family (2005), Protein Sci., 14, 1840-1849.
Organisms: Methanosarcina barkeri
Crystal structure: hanging drop vapour diffusion method, crystal structure of the enzyme in complex with cytochrome F420 at 2.6 A resolution

Hendrickson, E.L.; Leigh, J.A. Roles of coenzyme F420-reducing hydrogenases and hydrogen- and F420-dependent methylenetetrahydromethanopterin dehydrogenases in reduction of F420 and production of hydrogen during methanogenesis (2008), J. Bacteriol., 190, 4818-4821.
Organisms: Methanococcus maripaludis
Substrates and products: 5,10-methylenetetrahydromethanopterin + oxidized coenzyme F420 -> 5,10-methenyltetrahydromethanopterin + reduced coenzyme F420
Cofactors: coenzyme F420
Source tissue: culture condition:H2/CO2-grown cell
Names used: F420H2-dependent methylenetetrahydromethanopterin dehydrogenase; MTD (Mtd and Hmd constitute an alternate pathway for the reduction of F420 with H2 (Hmd-Mtd cycle))

Ceh, K.; Demmer, U.; Warkentin, E.; Moll, J.; Thauer, R.K.; Shima, S.; Ermler, U. Structural basis of the hydride transfer mechanism in F(420)-dependent methylenetetrahydromethanopterin dehydrogenase (2009), Biochemistry, 48, 10098-10105.
Organisms: Methanopyrus kandleri
Protein: mtd (P94951)
Natural substrates and products: 5,10-methenyltetrahydromethanopterin + reduced coenzyme F420 <=> 5,10-methylenetetrahydromethanopterin + coenzyme F420 (hydrogenotrophic methanogenesis pathway in class I methanogens, enzyme of the methanogenic energy metabolism that catalyzes the hydride transfer between substrate and product using coenzyme F420 as hydride carrier)
Cofactors: coenzyme F420
KM: 0.03 mM for coenzyme F420 (1 M (NH4)2SO4, at 65°C); 0.04 mM for 5,10-methylenetetrahydromethanopterin (1 M (NH4)2SO4, at 65°C)
Specific activity: 3700 µmol/min/mg (1 M (NH4)2SO4, at 65°C)
Subunits: hexamer (an X-ray structure of methylenetetrahydromethanopterin dehydrogenase at 1.54 A resolution reveals a homohexameric complex organized as a dimer of trimers)
Crystal structure: crystallization trials are performed with the hanging drop vapor diffusion method using a sparse matrix crystallization kit under anaerobic and red light conditions, determination the structures of the Mtd-5,10-methylenetetrahydromethanopterin-, Mtd-5,10-methenyltetrahydromethanopterin- and the Mtd-5,10-methenyltetrahydromethanopterin-F420H2 complexes at 2.1, 2.0, and 1.8 A resolution, both substrate and cofactor bind in a face to face arrangement to an active site cleft, thereby ensuring a direct hydride transfer between their C14a and C5 atoms
Cloning: overexpression in Escherichia coli
Purification: gel filtration
Names used: F420-dependent methylenetetrahydromethanopterin dehydrogenase; MTD

Vornolt, J.; Kunow, J.; Stetter, K.; Thauer, R. Enzymes and coenzymes of the carbon monoxide dehydrogenase pathway for autotrophic CO2 fixation in Archaeoglobus lithotrophicus and the lack of carbon monoxide dehydrogenase in the heterotrophic A. profundus (1995), Arch. Microbiol., 163, 112-118.
Organisms: Archaeoglobus fulgidus, Archaeoglobus lithotrophicus, Archaeoglobus lithotrophicus TF-2, Archaeoglobus profundus, Archaeoglobus profundus DSM 5631
Specific activity: 0.01 µmol/min/mg (pH 7.5, 65°C, cell extract) [Archaeoglobus profundus]; 0.24 µmol/min/mg (pH 7.5, 65°C, cell extract) [Archaeoglobus lithotrophicus]; 16.7 µmol/min/mg (pH 7.5, 65°C, cell extract) [Archaeoglobus fulgidus]
Function: physiological function (the enzyme is involved in autotrophic CO2 fixation, carbon monoxide dehydrogenase pathway) [Archaeoglobus fulgidus, Archaeoglobus lithotrophicus, Archaeoglobus profundus]
Source tissue: culture condition:H2/sulfate-grown cell [Archaeoglobus fulgidus, Archaeoglobus lithotrophicus, Archaeoglobus profundus]
pH optimum: 7.5 (assay at) [Archaeoglobus fulgidus, Archaeoglobus lithotrophicus, Archaeoglobus profundus]
Temperature optimum: 65 °C (assay at) [Archaeoglobus fulgidus, Archaeoglobus lithotrophicus, Archaeoglobus profundus]

Vorholt, J.A.; Hafenbradl, D.; Stetter, K.O.; Thauer, R.K. Pathways of autotrophic CO2 fixation and of dissimilatory nitrate reduction to N2O in Ferroglobus placidus (1997), Arch. Microbiol., 167, 19-23.
Organisms: Ferroglobus placidus, Ferroglobus placidus DSM 10642
Protein: chemolithoautotrophic [Ferroglobus placidus, Ferroglobus placidus DSM 10642]
Specific activity: 1.5 µmol/min/mg (pH 7.5, 65°C) [Ferroglobus placidus]
Function: physiological function (the enzyme is involved in autotrophic CO2 fixation, carbon monoxide dehydrogenase pathway) [Ferroglobus placidus]
pH optimum: 7.5 (assay at) [Ferroglobus placidus]
Temperature optimum: 65 °C (assay at) [Ferroglobus placidus]

Kojima, H.; Moll, J.; Kahnt, J.; Fukui, M.; Shima, S. A reversed genetic approach reveals the coenzyme specificity and other catalytic properties of three enzymes putatively involved in anaerobic oxidation of methane with sulfate (2014), Environ. Microbiol., 16, 3431-3442.
Organisms: uncultured archaeon
Protein: D1JH91
Substrates and products: 5,10-methylenetetrahydromethanopterin + oxidized coenzyme F420 -> 5,10-methenyltetrahydromethanopterin + reduced coenzyme F420
Cofactors: when NAD+ or NADP+ is used instead of F420, the specific activity is less than 0.001 U/mg
KM: 0.005 mM for oxidized coenzyme F420 (pH 6.0, 20°C); 0.005 mM for 5,10-methylenetetrahydromethanopterin (pH 6.0, 20°C); 0.015 mM for 5,10-methylenetetrahydromethanopterin (pH 6.0, 20°C)
Specific activity: 1100 µmol/min/mg (pH 6.0, 20°C)
Subunits: x * 30283, calculated; x * 30287, calculated from sequence
Molecular weight: 30283 Da (x * 30283, calculated); 30287 Da (x * 30287, calculated from sequence)
pH optimum: 6 (assay at)
Temperature optimum: 70 °C
Temperature range: 20-80 °C (20°C: about 55% of maximal activity, 80°C: about 75% of maximal activity)
pI: 6.1 (calculated from sequence)
Thermal stability: 10 °C (enzyme diluted in 120 mM potassium phosphate buffer pH 6.0 at temperature below 10°C shows a half-life of less than 1 h. Higher concentrations of potassium phosphate stabilize, the optimum concentration being 0.5-0.8 M)
Cloning: expression in Escherichia coli
Names used: CBH37899; F420-dependent methylenetetrahydromethanopterin dehydrogenase; MTD

Klein, A.R.; Thauer, R.K. Overexpression of the coenzyme-F420-dependent N5,N10-methylenetetrahydromethanopterin dehydrogenase gene from the hyperthermophilic Methanopyrus kandleri (1997), Eur. J. Biochem., 245, 386-391.
Organisms: Methanopyrus kandleri, Methanopyrus kandleri DSM 6324
Protein: mtd (P94951) [Methanopyrus kandleri, Methanopyrus kandleri DSM 6324]
Substrates and products: 5,10-methylenetetrahydromethanopterin + oxidized coenzyme F420 -> 5,10-methenyltetrahydromethanopterin + reduced coenzyme F420 [Methanopyrus kandleri, Methanopyrus kandleri DSM 6324]
Activators (+): (NH4)2SO4 (stimulates) [Methanopyrus kandleri]
KM: 0.02 mM for 5,10-methylenetetrahydromethanopterin (enzyme from Methanopyrus kandleri, pH and temperature not specified in the publication) [Methanopyrus kandleri]; 0.03 mM for 5,10-methylenetetrahydromethanopterin (recombinant enzyme expressed in Escherichia coli, pH and temperature not specified in the publication) [Methanopyrus kandleri]; 0.04 mM for oxidized coenzyme F420 (recombinant enzyme expressed in Escherichia coli, pH and temperature not specified in the publication) [Methanopyrus kandleri]; 0.08 mM for oxidized coenzyme F420 (enzyme from Methanopyrus kandleri, pH and temperature not specified in the publication) [Methanopyrus kandleri]
Subunits: x * 31383, calculated from sequence [Methanopyrus kandleri]; x * 34000, enzyme from Methanopyrus kandleri [Methanopyrus kandleri]; x * 36000, recombinant enzyme expressed in Escherichia coli [Methanopyrus kandleri]
Molecular weight: 31383 Da (x * 31383, calculated from sequence) [Methanopyrus kandleri]; 34000 Da (x * 34000, enzyme from Methanopyrus kandleri) [Methanopyrus kandleri]; 36000 Da (x * 36000, recombinant enzyme expressed in Escherichia coli) [Methanopyrus kandleri]
Temperature optimum: 65 °C (assay at) [Methanopyrus kandleri]; 70-80 °C [Methanopyrus kandleri]
Cloning: overexpression in Escherichia coli [Methanopyrus kandleri]
Names used: coenzyme-F420-dependent N5,N10-methylenetetrahydromethanopterin dehydrogenase [Methanopyrus kandleri]; MTD [Methanopyrus kandleri]